AASS (Homo sapiens): relations recorded in Comparative Toxicogenomics Database
Gene-to-gene relations here were derived automatically, often by joining two papers through a shared chemical. They need not mean that one gene acts on the other.

AASS has its expression controlled by FGF2 [PMID 37664457]; NOG [PMID 27188386]; TGFB1 [PMID 30165855].
AASS is affected by 17beta-estradiol [PMID 20106945, 30165855, 31614463, 32145629]; 17beta-hydroxy-5alpha-androstan-3-one [PMID 29581250]; 2,3,7,8-tetrachlorodibenzodioxine [PMID 19770486, 20106945, 21215274, 21632981, 21724226, 33387578 and 1 more]; CGP 52608 [PMID 28238834]; Gold [PMID 28433809, 36057382]; N(alpha)-methyl-L-tryptophan [PMID 31054353]; O-methyleugenol [PMID 32234424]; Rosiglitazone [PMID 25572481]; Selenium [PMID 19244175]; Vitamin E [PMID 19244175]; Zinc deficiency [PMID 18356318]; aristolochic acid A [PMID 33212167]; avobenzone [PMID 31016361]; benzo[a]pyrene [PMID 19770486, 20106945, 21632981, 27901495, 32234424]; benzo[a]pyrene diol epoxide I [PMID 26238291]; bis(2-ethylhexyl) phthalate [PMID 31163220]; bisphenol A [PMID 37567409]; cobalt dichloride [PMID 19320972]; cyclosporin A [PMID 19770486, 20106945, 25562108]; dorsomorphin [PMID 27188386]; hydrogen peroxide [PMID 20044591]; ivermectin [PMID 32959892]; methylarsonous acid [PMID 23487506]; nickel sulfate [PMID 22714537]; paracetamol [PMID 22230336, 29067470, 33387578].
AASS is affected by perfluorononanoic acid [PMID 32588087]; perfluorooctane-1-sulfonic acid [PMID 27153767, 32588087]; perfluorooctanoic acid [PMID 32588087]; phenylmercury acetate [PMID 26272509, 27188386]; poly(ethylene imine) [PMID 28433809]; propanal [PMID 26079696]; quercetin [PMID 21632981]; rotenone [PMID 29955902]; silicon dioxide [PMID 25895662]; sodium arsenite [PMID 34032870, 37682722]; sunitinib [PMID 31533062]; valproic acid [PMID 21427059, 24935251, 25979313, 29154799].
AASS is in a complex with RORA.